Pathway: L-methionine biosynthesis via salvage pathway
Organism: Staphylococcus aureus (strain JH1)

Class: Amino-acid biosynthesis

Sub-pathway: S-methyl-5-thio-alpha-D-ribose 1-phosphate from S-methyl-5'-thioadenosine (hydrolase route)
Step 1 of 2: 5'-methylthioadenosine/S-adenosylhomocysteine nucleosidase, gene mtnN (SaurJH1_1691), UniProt A6U271, EC 3.2.2.9
  S-adenosyl-L-homocysteine + H2O = S-(5-deoxy-D-ribos-5-yl)-L-homocysteine + adenine [RHEA:17805]
  S-methyl-5'-thioadenosine + H2O = 5-(methylsulfanyl)-D-ribose + adenine [RHEA:13617]
  5'-deoxyadenosine + H2O => 5-deoxy-D-ribose + adenine [RHEA:29859]
  Function: Catalyzes the irreversible cleavage of the glycosidic bond in both 5'-methylthioadenosine (MTA) and S-adenosylhomocysteine (SAH/AdoHcy) to adenine and the corresponding thioribose, 5'-methylthioribose and S-ribosylhomocysteine, respectively. Also cleaves 5'-deoxyadenosine, a toxic by-product of radical S-adenosylmethionine (SAM) enzymes, into 5-deoxyribose and adenine.
  Evidence for the pathway: by sequence model
